Curated chemical-gene interactions, Comparative Toxicogenomics Database
Organism: Danio rerio

The compound affects the expression of mRNA:
- casp3a (PMID 34653941)

Effects on cell and tissue processes:
- the compound results in increased apoptotic process, in Embryo, Nonmammalian (PMID 34653941)
- the compound results in increased cysteine-type endopeptidase activity, in Embryo, Nonmammalian (PMID 34653941)
- [sodium arsenite results in increased response to sodium arsenite] which results in increased abundance of the compound, in Tissues (PMID 26057477)

Compound: arsenic acid (MeSH C025657)
